(+)-perillyl alcohol (cpd33737) in ModelSEED biochemistry

formula C10H16O, charge 0, mass 152.236; SMILES C=C(C)[C@H]1CC=C(CO)CC1; InChIKey NDTYTMIUWGWIMO-JTQLQIEISA-N

Synonyms: (4R)-perillyl alcohol; (R)-perillyl alcohol; (R)-p-mentha-1,8-dien-7-ol; [(4R)-4-(prop-1-en-2-yl)cyclohex-1-en-1-yl]methanol; d-perillyl alcohol

MetaCyc CPD-17084; ChEBI 145806

Formed in:
- NADH + O2 + H+ + (+)-Limonene => H2O + NAD + (+)-perillyl alcohol (rxn46077)
- H2O + (+)-Limonene + Sulfur-Acceptors <=> 2 H+ + Donor-H2 + (+)-perillyl alcohol (rxn55283)
- H2O + (+)-Limonene + Acceptor <=> Donor-H2 + (+)-perillyl alcohol (rxn59499)
Consumed in:
- NAD + (+)-perillyl alcohol <=> NADH + H+ + (+)-perillyl aldehyde (rxn40597, EC 1.1.1.144)